chlorzoxazone
Type: synthetic organic, approved drug

Targets:
1. KCa2.2 [Kcnn2] (activator; pEC50 3.0-4.1; rat; PMID 10712246, 11181893)
2. KCa3.1 [KCNN4] (activator, agonist, non-selective; pEC50 4.0; human; PMID 10712246)